Reaction: a D-5-monosubstituted hydantoin (MNXM17050) = a L-5-monosubstituted hydantoin (MNXM18852)
Not balanced or not checked.
Compounds:
- a D-5-monosubstituted hydantoin (MNXM17050; chebi:86339), C3H3N2O2*, charge 0, SMILES [*][C@H]1NC(=O)NC1=O
- a L-5-monosubstituted hydantoin (MNXM18852; chebi:86340), C3H3N2O2*, charge 0, SMILES [*][C@@H]1NC(=O)NC1=O

The same reaction in each source database:
- KEGG: D-5-Monosubstituted hydantoin <=> L-5-Monosubstituted hydantoin
- MetaCyc: a D-5-monosubstituted hydantoin <=> an L-5-monosubstituted hydantoin
- Rhea: a D-5-monosubstituted hydantoin = a L-5-monosubstituted hydantoin
- ModelSEED: D-5-Monosubstituted hydantoin = L-5-Monosubstituted hydantoin

Names: D-5-monosubstituted-hydantoin racemase; R09704; hydantoin racemase
EC numbers: 5.1.99.5 (hydantoin racemase)
Source identifiers: KEGG R09704, MetaCyc RXN-9781, Rhea 46624, ModelSEED rxn16550
MetaNetX MNXR113117
